MIR200B (Homo sapiens): relations recorded in Comparative Toxicogenomics Database
Gene-to-gene relations here were derived automatically, often by joining two papers through a shared chemical. They need not mean that one gene acts on the other.

MIR200B changes the state of JUN [PMID 21954225].
MIR200B controls expression of ATG5 [PMID 21954225]; CFTR [PMID 21954225]; FTH1; LRP1 [PMID 30923833].
MIR200B has its expression controlled by CYP2A13 [PMID 26084420]; TP53 [PMID 21292642].
MIR200B has its state changed by DICER1 [PMID 25351418].
MIR200B is affected by (-)-citrinin [PMID 30428381]; 17beta-estradiol [PMID 22950660, 33419253]; 17beta-hydroxy-5alpha-androstan-3-one [PMID 25846647]; 6-propyl-2-thiouracil [PMID 36942326]; Arsenic [PMID 25586904]; Copper [PMID 30923833]; Zinc deficiency [PMID 22171008]; aflatoxin B1 [PMID 26084420]; all-trans-retinoic acid [PMID 23284745]; benzo[a]pyrene [PMID 27901495]; bisphenol A [PMID 33419253]; chromium(6+) [PMID 35101437]; diallyl trisulfide [PMID 23430952]; dioxygen [PMID 25351418]; folic acid [PMID 28752528]; monocrotaline [PMID 36942326]; ochratoxin A [PMID 30428381]; sodium arsenite [PMID 21292642, 28972549, 29207610, 32068019, 32844245]; valproic acid [PMID 29154799]; zearalenone [PMID 33419253].